MNXR95982: R group artificial flux

Reaction: 4 (8Z,11Z,14Z)-eicosatrienoyl-CoA (MNXM1104037) [side 1] + 8 FADH2 (MNXM1105762) [side 2] + CoA (MNXM727276) [side 2] + 4 NADPH (MNXM738702) [side 2] = 8 FAD (MNXM1364149) [side 2] + 5 R group 2 Coenzyme A (MNXM162348) [side 1] + 4 NADP(+) (MNXM5) [side 2]
Not balanced or not checked. Transport between compartments.
Compounds:
- (8Z,11Z,14Z)-eicosatrienoyl-CoA (MNXM1104037; chebi:74264), C41H64N7O17P3S, charge -4, SMILES CCCCC/C=C\C/C=C\C/C=C\CCCCCCC(=O)SCCNC(=O)CCNC(=O)[C@H](O)C(C)(C)COP(=O)([O-])OP(=O)([O-])OC[C@H]1O[C@@H](N2C=NC3=C2N=CN=C3N)[C@H](O)[C@@H]1OP(=O)([O-])[O-]
- FADH2 (MNXM1105762; chebi:58307), C27H33N9O15P2, charge -2, SMILES CC1=CC2=C(C=C1C)N(C[C@H](O)[C@H](O)[C@H](O)COP(=O)([O-])OP(=O)([O-])OC[C@H]1O[C@@H](N3C=NC4=C3N=CN=C4N)[C@H](O)[C@@H]1O)C1=C(N2)C(=O)NC(=O)N1
- CoA (MNXM727276; chebi:57287), C21H32N7O16P3S, charge -4, SMILES CC(C)(COP(=O)([O-])OP(=O)([O-])OC[C@H]1O[C@@H](N2C=NC3=C2N=CN=C3N)[C@H](O)[C@@H]1OP(=O)([O-])[O-])[C@@H](O)C(=O)NCCC(=O)NCCS
- NADPH (MNXM738702; chebi:57783), C21H26N7O17P3, charge -4, SMILES NC(=O)C1=CN([C@@H]2O[C@H](COP(=O)([O-])OP(=O)([O-])OC[C@H]3O[C@@H](N4C=NC5=C4N=CN=C5N)[C@H](OP(=O)([O-])[O-])[C@@H]3O)[C@@H](O)[C@H]2O)C=CC1
- FAD (MNXM1364149; chebi:57692), C27H33N9O15P2, charge 0, SMILES CC1=CC2=C(C=C1C)N(C[C@H](O)[C@H](O)[C@H](O)COP(=O)(O)OP(=O)(O)OC[C@H]1O[C@@H](N3C=NC4=C3N=CN=C4N)[C@H](O)[C@@H]1O)C1=NC(=O)NC(=O)C1=N2
- R group 2 Coenzyme A (MNXM162348; biggM:R2coa_cho)
- NADP(+) (MNXM5; chebi:58349), C21H25N7O17P3, charge -3, SMILES NC(=O)C1=CC=C[N+]([C@@H]2O[C@H](COP(=O)([O-])OP(=O)([O-])OC[C@H]3O[C@@H](N4C=NC5=C4N=CN=C5N)[C@H](OP(=O)([O-])[O-])[C@@H]3O)[C@@H](O)[C@H]2O)=C1

The same reaction in each source database:
- BiGG ARTFR205_cho (R group artificial flux): 2 Flavin adenine dinucleotide oxidized [mitochondrion] + Nicotinamide adenine dinucleotide phosphate [mitochondrion] + 1.25 R group 2 Coenzyme A [cytosol] = 0.25 Coenzyme A [mitochondrion] + 2 Flavin adenine dinucleotide reduced [mitochondrion] + H+ [mitochondrion] + Nicotinamide adenine dinucleotide phosphate - reduced [mitochondrion] + Dihomo-gamma-linolenyl coenzyme A [cytosol]
